Source: MetaCyc pathway diagram

Processes:
1. a reduced c-type cytochrome + 2 H+ + nitrite => H2O + an oxidized c-type cytochrome + nitric oxide
   catalysed by: NirS; nitrite reductase (copper containing) (NirK, NirK) (needs or is activated by Cu2+) (inhibited by hydrogen cyanide, diethyldithiocarbamate); NirK (inhibited by diethyldithiocarbamate [outer membrane-bounded periplasmic space])
2. nitric oxide + 3 a reduced c-type cytochrome + ammonium + 2 H+ => H2O + hydrazine + 3 an oxidized c-type cytochrome
3. hydrazine + 4 an oxidized c-type cytochrome => N2 + 4 a reduced c-type cytochrome + 4 H+
   catalysed by: HzoA (inhibited by hydroxylamine); HzoB (inhibited by hydroxylamine); hydrazine dehydrogenase (inhibited by nitric oxide, hydroxylamine)

The pathway described above is: ammonia oxidation II (anaerobic)

Identifier: P303-PWY
